GJA5 (gap junction protein, alpha 5, 40kDa)
Signalling relations curated in SPIKE. Organism: Homo sapiens.

- Interacts with: GJA1 (IP) [PMID 16189514]